Corynebacterium tuberculostearicum strain DSM 44922 (BioModels MODEL2407310001): Glycine, serine and threonine metabolism
Organism: Corynebacterium tuberculostearicum
27 reactions and 30 genes.
The model assigns no subsystems; reactions are grouped by the KEGG pathway of their KEGG reaction, so a group may be only a fragment of its pathway.

reaction | equation | compartment | EC | gene rule | PMID
Aminoacetone:oxygen oxidoreductase(deaminating)(flavin-containing) | Aminoacetone + H2O + O2 => Hydrogen peroxide + Methylglyoxal + Ammonium | cytosol | 1.4.3.21, 1.4.3.4, 1.4.3.6 | - | -
Aspartate-semialdehyde dehydrogenase | L-Aspartate 4-semialdehyde + NADP+ + Phosphate <=> 4-Phospho-L-aspartate + H+ + NADPH | cytosol | 1.2.1.11 | WP_005327109.1 | -
Aspartate kinase | L-Aspartate + ATP <=> 4-Phospho-L-aspartate + ADP | cytosol | 2.7.2.4 | WP_179387282.1 | -
Choline dehydrogenase | Choline + NAD+ => Betaine aldehyde + H+ + NADH | cytosol | 1.1.1.1 | WP_179387243.1 | -
Betaine-aldehyde dehydrogenase | Betaine aldehyde + H2O + NAD+ => Glycine betaine + 2 H+ + NADH | cytosol | 1.2.1.8 | - | -
Hydroxypyruvate reductase (NADH) | H+ + Hydroxypyruvate + NADH => (R)-Glycerate + NAD+ | cytosol | 1.1.1.26, 1.1.1.29, 1.1.1.81 | WP_179386873.1 | -
Glycerate kinase | ATP + (R)-Glycerate => 3-Phospho-D-glycerate + ADP + H+ | cytosol | 2.7.1.31 | WP_179386676.1 | -
Phosphoglycerate dehydrogenase | 3-Phospho-D-glycerate + NAD+ => 3-Phosphohydroxypyruvate + H+ + NADH | cytosol | 1.1.1.95 | WP_179386416.1 or WP_179386872.1 | -
Phosphoserine transaminase | 3-Phosphohydroxypyruvate + L-Glutamate => 2-Oxoglutarate + O-Phospho-L-serine | cytosol | 2.6.1.52 | WP_179386198.1 | -
Phosphoserine phosphatase (L-serine) | H2O + O-Phospho-L-serine => Phosphate + L-Serine | cytosol | 3.1.3.3 | WP_179386521.1 or (I6I74_RS06630 [WP_034668047_1] and ctaD [WP_179386925_1] and I6I74_RS05490 [WP_179387208_1]) | -
Glycine hydroxymethyltransferase, reversible | L-Serine + 5,6,7,8-Tetrahydrofolate <=> Glycine + H2O + 5,10-Methylenetetrahydrofolate | cytosol | 2.1.2.1 | WP_179386286.1 | -
Glycine-cleavage complex | Glycine + H+ + Lipoylprotein S2X => S Aminomethyldihydrolipoylprotein CH6NS2X + CO2 | cytosol | 1.4.4.2 | WP_179386743.1 or WP_179386744.1 | -
Glycine cleavage complex | S Aminomethyldihydrolipoylprotein CH6NS2X + 5,6,7,8-Tetrahydrofolate => Dihydrolipolprotein H2S2X + 5,10-Methylenetetrahydrofolate + Ammonium | cytosol | 2.1.2.10 | WP_179386744.1 or (WP_179386744.1 and WP_179386745.1) | -
Glycine-cleavage complex | Dihydrolipolprotein H2S2X + NAD+ => H+ + Lipoylprotein S2X + NADH | cytosol | 1.8.1.4 | WP_179387440.1 | -
L-serine deaminase | L-Serine => Ammonium + Pyruvate | cytosol | 4.3.1.15, 4.3.1.17, 4.3.1.19 | I6I74_RS00045 [WP_179386567_1] or WP_179386603.1 | -
Serine racemase | L-Serine <=> D-Serine | cytosol | 5.1.1.10, 5.1.1.18 | - | -
D-serine deaminase | D-Serine => Ammonium + Pyruvate | cytosol | 4.3.1.18 | I6I74_RS00045 [WP_179386567_1] | -
Tryptophan synthase (indoleglycerol phosphate) | C'-(3-Indolyl)-glycerol 3-phosphate + L-Serine => Glyceraldehyde 3-phosphate + H2O + L-Tryptophan | cytosol | 4.2.1.20 | WP_179387117.1 or (WP_179387116.1 and WP_179387117.1) | -
Phosphoglycerate mutase | D-Glycerate 2-phosphate <=> 3-Phospho-D-glycerate | cytosol | 5.4.2.1, 5.4.2.11, 5.4.2.12 | WP_005323030.1 or WP_179386869.1 or WP_179387104.1 | -
Glycerate kinase | ATP + (R)-Glycerate => D-Glycerate 2-phosphate + ADP + H+ | cytosol | 2.7.1.165, 2.7.1.31 | WP_179386676.1 | -
Hydroxypyruvate reductase (NADPH) | H+ + Hydroxypyruvate + NADPH => (R)-Glycerate + NADP+ | cytosol | 1.1.1.79, 1.1.1.81 | WP_179386873.1 | -
Sarcosine oxidase | H2O + O2 + Sarcosine => Formaldehyde + Glycine + Hydrogen peroxide | cytosol | 1.5.3.1 | - | -
Homoserine dehydrogenase (NADPH) | L-Aspartate 4-semialdehyde + H+ + NADPH => L-Homoserine + NADP+ | cytosol | 1.1.1.3 | WP_005323406.1 | -
Homoserine kinase | ATP + L-Homoserine => ADP + H+ + O-Phospho-L-homoserine | cytosol | 2.7.1.39 | WP_179386365.1 | -
Threonine synthase | H2O + O-Phospho-L-homoserine => Phosphate + L-Threonine | cytosol | 4.2.3.1 | WP_179386754.1 | -
L-threonine dehydrogenase | NAD+ + L-Threonine => L-2-Amino-3-oxobutanoate + H+ + NADH | cytosol | 1.1.1.103 | WP_179387306.1 or WP_179387582.1 | -
L-threonine deaminase | L-Threonine => 2-Oxobutanoate + Ammonium | cytosol | 4.3.1.19 | WP_179386603.1 or WP_179386701.1 | -